SPG21 (spastic paraplegia 21 (autosomal recessive, Mast syndrome))
Signalling relations curated in SPIKE. Organism: Homo sapiens.

Interacts with: PRPS1 (IP) [PMID 16189514]; CD4 (IP) [PMID 16189514]; GGA2 (IP) [PMID 16189514]; MTMR9 (IP) [PMID 16189514]; RABAC1 (IP) [PMID 16189514]; RTN4 (IP) [PMID 16189514]; ZNF263 (IP) [PMID 16189514]; AKIRIN2 (IP) [PMID 16189514]; TRAF2 (IP) [PMID 16189514, 16713569]; CTPS2 (IP) [PMID 16189514]; CUTC (IP) [PMID 16189514]